Relations of Homo sapiens PPIB in HumanCyc, through Pathway Commons
The pairs below are inferred automatically from reactions and complexes. Any citations are for those, not for the pair itself.

PPIB controls consumption of peptidylproline (omega=180).
PPIB controls production of peptidylproline (omega=0).